MNXR164039: reaction in the MetaNetX namespace

Reaction: a [3-mercaptopyruvate sulfurtransferase]-L-cysteine (MNXM1089836) + 2-oxo-3-sulfanylpropanoate (MNXM1214) = a [3-mercaptopyruvate sulfurtransferase]-S-sulfanyl-L-cysteine (MNXM1089837) + pyruvate (MNXM23)
Mass and charge balanced.
Compounds:
- a [3-mercaptopyruvate sulfurtransferase]-L-cysteine (MNXM1089836; metacycM:TUM1-L-cysteine), C3H5NOS*2, charge 0, SMILES [*]N[C@@H](CS)C([*])=O
- 2-oxo-3-sulfanylpropanoate (MNXM1214; chebi:57678), C3H3O3S, charge -1, SMILES O=C([O-])C(=O)CS
- a [3-mercaptopyruvate sulfurtransferase]-S-sulfanyl-L-cysteine (MNXM1089837; metacycM:TUM1-S-sulfanylcysteine), C3H5NOS2*2, charge 0, SMILES [*]N[C@@H](CSS)C([*])=O
- pyruvate (MNXM23; chebi:15361), C3H3O3, charge -1, SMILES CC(=O)C(=O)[O-]

The same reaction in each source database:
- MetaCyc RXN-18702: 2-oxo-3-sulfanylpropanoate + a [3-mercaptopyruvate sulfurtransferase]-L-cysteine => a [3-mercaptopyruvate sulfurtransferase]-S-sulfanyl-L-cysteine + pyruvate
